Caption: Targeting lactylation in CVDs involves direct and indirect strategies (the preclinical research‐based hypothetical framework). Direct approaches focus on lactylation enzymes: (1) transferases such as p300 (inhibited by C646/A485; activated by CTB) and AARS1 (blocked by β‐alanine); (2) de‐transferases, such as HDACs (inhibited by TSA/SAHA) and SIRTs (modulated by SRT1720/EX527). Indirect approaches target lactate metabolism: (1) lactate transport via MCT1/MCT4 inhibitors (AZD‐3965/VB124) or CHC; (2) lactate production by inhibiting LDH (GNE‐1436/Oxa/FX‐11), HK (2‐DG/PROTAC HK2 Degrader‐1), PKM (DCA/shikonin), or mitochondrial complex I (rotenone). Other agents (dexmedetomidine/Dex, Aloe, A2–4–2–4, andrographolide/AGP) regulate lactylation‐linked pathways to ameliorate CVDs. 2‐DG indicates 2‐deoxy‐D‐glucose; α‐KG, alpha‐ketoglutarate; AARS1, aminoacyl‐tRNA synthetase 1; AGP, alpha‐glycerophosphate; Aloe, Aloe‐emodin; A485, a selective inhibitor of p300/CBP histone acetyltransferase; AZD‐3965, a monocarboxylate transporter 1 inhibitor; C646, a p300/CBP histone acetyltransferase inhibitor; CHC, α‐cyano‐4‐hydroxycinnamate; CTB, cholera toxin B subunit; CVD, cardiovascular disease; CoA, coenzyme A; DCA, dichloroacetate; Dex, dexamethasone; EX527, a selective SIRT1 inhibitor; FX‐11, a lactate dehydrogenase A inhibitor; GNE‐14, a hexokinase II inhibitor; HDAC, histone deacetylase; HK, hexokinase; LA, lactate; LDH, lactate dehydrogenase; LDHA, lactate dehydrogenase A; MCT1, monocarboxylate transporter1; MCT4, monocarboxylate transporter 4; MDH2, malate dehydrogenase 2; Oxa, oxamate; PDH, pyruvate dehydrogenase; PDK, pyruvate dehydrogenase kinase; PROTAC, proteolysis‐targeting chimera; PKM, pyruvate kinase; p300, E1A‐binding protein p300 (a histone acetyltransferase); SAHA, suberoylanilide hydroxamic acid; SIRT, sirtuins (NAD+‐dependent deacetylases); SRIT1720, an SIRT1 activator; TSA, trichostatin A; and VB124, a monocarboxylate transporter 4 inhibitor
Paper: Lactylation in Cardiovascular Diseases: Current Progress and Perspectives. Zhi‐Mo Wang, et al. J Am Heart Assoc. 2025 Oct 07;14(19). PMC12684580, F3
Pathway figure: Therapeutic potential of drugs targeting lactylation in CVDs
